# 8-Oxocoformycin
KEGG compound C02243

## Properties
Formula: C11H14N4O5
Exact mass: 282.0964
Mol weight: 282.25

## Reactions
Coformycin + NADP+ <=> 8-Oxocoformycin + NADPH + H+ (R03667, EC 1.1.1.235)

## Cross-references
PubChem: 5306
ChEBI: 16299
J-GLOBAL: J2.735.666D
